Ligand: compound 38 [PMID: 20817473]
Type: synthetic organic

Targets:
1. aurora kinase A [AURKA] (inhibitor, inhibition; pIC50 7.7; human; PMID 20817473)
2. aurora kinase B [AURKB] (inhibitor, inhibition; pIC50 7.3; human; PMID 20817473)
3. aurora kinase C [AURKC] (inhibitor, inhibition; pIC50 7.2; human; PMID 20817473)
4. serine/threonine kinase 4 [STK4] (inhibitor, inhibition; pIC50 6.4; human; PMID 20817473)